probable transcriptional regulator (PA2276)

Organism: Pseudomonas aeruginosa PAO1
Location: Cytoplasmic
General function: regulation of transcription, DNA-templated
Specific function: DNA binding, sequence-specific DNA binding transcription factor activity, sequence-specific DNA binding